MNXR116944: RXN-11440.c

Reaction: (Z)-1-(L-cysteinylglycin-S-yl)-N-hydroxy-omega-(methylsulfanyl)hexan-1-imine (MNXM10376) + H2O (WATER) = Ser-Gly (MNXM1371767) + (Z)-omega-(methylsulfanyl)hexyl-thiohydroximate (MNXM8198)
Mass and charge balanced.
Compounds:
- (Z)-1-(L-cysteinylglycin-S-yl)-N-hydroxy-omega-(methylsulfanyl)hexan-1-imine (MNXM10376; metacycM:CPD-12397), C12H23N3O4S2, charge 0, SMILES CSCCCCC/C(=N/O)SC[C@H]([NH3+])C(=O)NCC(=O)[O-]
- H2O (WATER; mnx:WATER), H2O, charge 0, SMILES [H]O[H]
- Ser-Gly (MNXM1371767; chebi:74814), C5H10N2O4, charge 0, SMILES N[C@@H](CO)C(=O)NCC(=O)O
- (Z)-omega-(methylsulfanyl)hexyl-thiohydroximate (MNXM8198; metacycM:CPDQT-412), C7H15NOS2, charge 0, SMILES CSCCCCC/C(S)=N/O
EC numbers: 4.4.1.M2

The same reaction in each source database:
- MetaCyc RXN-11440: (Z)-1-(L-cysteinylglycin-S-yl)-N-hydroxy-omega-(methylsulfanyl)hexan-1-imine + H2O => (Z)-omega-(methylsulfanyl)hexyl-thiohydroximate + L-seryl-glycine
- ModelSEED rxn21830 (RXN-11440.c): H2O + 6-methylthiohexylhydroximoyl-cysteinylglycine = H+ + L-Serylglycine + 6-methylthiohexylhydroximate
